Organism: Homo sapiens

Steps in order:

1. SHC1 binds phosphorylated ERBB2 heterodimers
Inputs: p-ERBB2 heterodimers [plasma membrane] + SHC1(1-583) [cytosol]
Outputs: SHC1:Phosphorylated ERBB2 heterodimers [plasma membrane]
Inhibited by: PTPN12 [cytosol]
SHC1 binds phosphorylated ERBB2:EGFR heterodimers through phosphorylated tyrosine residues on either ERBB2 (Y1196, Y1221, Y1222 and Y1248) or EGFR (Y1148 and Y1173) (Pinkas-Kramarski et al. 1996). Heterodimers of ERBB2 and ERBB3 recruit SHC1 through a phosphorylated tyrosine residue Y1328 in the C-tail of ERBB3 (Pinkas-Kramarski et al. 1996). Heterodimers of ERBB2 and ERBB4 isoforms recruit SHC1 through phosphorylated tyrosines in the C-tail of either ERBB2 (Y1196, Y1221, Y1222 and Y1248) or ERBB4 (Y1188 and Y1242 in ERBB4 JM-A CYT1 isoform; Y1178 and Y1232 in ERBB4 JM-B CYT1 isoform; Y1172 and Y1226 in ERBB4 JM-A CYT2 isoform) (Cohen et al. 1996, Kaushansky et al. 2008). Association of SHC1 with ERBB2:EGFR and ERBB2:ERBB3 heterodimers was demonstrated in engineered mouse 32D cells in which human ERBB2, EGFR and ERBB3 were expressed. Therefore, these experiments showed association of human ERBB receptor dimers and mouse Shc1. In the case of ERBB2:ERBB4 heterodimers, direct evidence, involving human proteins only, is available.
Binding of SHC1 to activated ERBB2 and the consequent RAS signaling activation is inhibited by the action of the PTPN12 protein tyrosine phosphatase. PTPN12 dephosphorylates tyrosine residue Y1248 of activated ERBB2 which serves as one of the docking sites for SHC1 in the ERBB2 C-terminus (Sun et al. 2011).
Where:
  p-ERBB2 heterodimers = any of p-6Y-ERBB2 heterodimers, Autophosphorylated p-Y877-ERBB2 heterodimers
  p-6Y-ERBB2 heterodimers = any of EGF:p-6Y-EGFR:p-6Y,Y1112-ERBB2, NRG1/2:p-10Y-ERBB3:p-Y-ERBB2, NRGs/EGFLs:p-ERBB4:p-6Y-ERBB2
  EGF:p-6Y-EGFR:p-6Y,Y1112-ERBB2 = complex of EGF:p-6Y-EGFR, p-6Y,Y1112-ERBB2
  EGF:p-6Y-EGFR = complex of p-6Y-EGFR, EGF
  p-6Y-EGFR: with O4'-phospho-L-tyrosine at 1016, O4'-phospho-L-tyrosine at 1069, O4'-phospho-L-tyrosine at 1092, O4'-phospho-L-tyrosine at 1110, O4'-phospho-L-tyrosine at 1172, O4'-phospho-L-tyrosine at 1197
  p-6Y,Y1112-ERBB2: with O4'-phospho-L-tyrosine at 1023, O4'-phospho-L-tyrosine at 1112, O4'-phospho-L-tyrosine at 1139, O4'-phospho-L-tyrosine at 1196, O4'-phospho-L-tyrosine at 1221, O4'-phospho-L-tyrosine at 1222, O4'-phospho-L-tyrosine at 1248
  NRG1/2:p-10Y-ERBB3:p-Y-ERBB2 = complex of p-Y-ERBB2, NRG1/2:p-10Y-ERBB3
  p-Y-ERBB2: with O4'-phospho-L-tyrosine
  NRG1/2:p-10Y-ERBB3 = complex of NRG1/2, p-ERBB3
  NRG1/2 = any of NRG2, NRG1
  NRG1 = any of NRG1, NRG1-10
  p-ERBB3: with O4'-phospho-L-tyrosine at 1328, O4'-phospho-L-tyrosine at 1054, O4'-phospho-L-tyrosine at 1197, O4'-phospho-L-tyrosine at 1199, O4'-phospho-L-tyrosine at 1222, O4'-phospho-L-tyrosine at 1224, O4'-phospho-L-tyrosine at 1260, O4'-phospho-L-tyrosine at 1262, O4'-phospho-L-tyrosine at 1276, O4'-phospho-L-tyrosine at 1289
  NRGs/EGFLs:p-ERBB4:p-6Y-ERBB2 = any of NRGs/EGFLs:p-ERBB4cyt2:p-6Y-ERBB2, NRGs/EGFLs:p-ERBB4cyt1:p-6Y-ERBB2
  NRGs/EGFLs:p-ERBB4cyt2:p-6Y-ERBB2 = complex of NRGs/EGF-like ligands:p-ERBB4cyt2, p-6Y-ERBB2
  NRGs/EGF-like ligands:p-ERBB4cyt2 = complex of p-Y1172,Y1226-ERBB4 JM-A CYT-2 isoform, NRGs/EGF-like ligands
  p-Y1172,Y1226-ERBB4 JM-A CYT-2 isoform: with O4'-phospho-L-tyrosine at 1172, O4'-phospho-L-tyrosine at 1226
  NRGs/EGF-like ligands = any of EGF-like growth factors, NRG1/2/3/4
  EGF-like growth factors = any of BTC(32-111), EREG(63-108), HBEGF(63-148)
  NRG1/2/3/4 = any of NRG1, NRG4, NRG2, NRG3
  p-6Y-ERBB2: with O4'-phospho-L-tyrosine at 1023, O4'-phospho-L-tyrosine at 1139, O4'-phospho-L-tyrosine at 1196, O4'-phospho-L-tyrosine at 1221, O4'-phospho-L-tyrosine at 1222, O4'-phospho-L-tyrosine at 1248
  NRGs/EGFLs:p-ERBB4cyt1:p-6Y-ERBB2 = complex of NRGs/EGF-like ligands:p-ERBB4cyt1, p-6Y-ERBB2
  NRGs/EGF-like ligands:p-ERBB4cyt1 = complex of p-ERBB4cyt1, NRGs/EGF-like ligands
  p-ERBB4cyt1 = any of p-ERBB4 JM-A CYT-1, p-ERBB4 JM-B CYT-1
  p-ERBB4 JM-A CYT-1: with O4'-phospho-L-tyrosine at 1056, O4'-phospho-L-tyrosine at 1188, O4'-phospho-L-tyrosine at 1242
  p-ERBB4 JM-B CYT-1: with O4'-phospho-L-tyrosine at 1046, O4'-phospho-L-tyrosine at 1178, O4'-phospho-L-tyrosine at 1232
  Autophosphorylated p-Y877-ERBB2 heterodimers = any of EGF:p-6Y-EGFR:p-7Y,Y1112-ERBB2, NRG1/2:p-10Y-ERBB3:p-Y,877-ERBB2, NRGs/EGFLs:p-ERBB4:p-7Y-ERBB2
  EGF:p-6Y-EGFR:p-7Y,Y1112-ERBB2 = complex of EGF:p-6Y-EGFR, p-7Y,Y1112-ERBB2
  p-7Y,Y1112-ERBB2: with O4'-phospho-L-tyrosine at 1023, O4'-phospho-L-tyrosine at 1112, O4'-phospho-L-tyrosine at 1139, O4'-phospho-L-tyrosine at 1196, O4'-phospho-L-tyrosine at 1221, O4'-phospho-L-tyrosine at 1222, O4'-phospho-L-tyrosine at 1248, O4'-phospho-L-tyrosine at 877
  NRG1/2:p-10Y-ERBB3:p-Y,877-ERBB2 = complex of NRG1/2:p-10Y-ERBB3, p-Y,Y877-ERBB2
  p-Y,Y877-ERBB2: with O4'-phospho-L-tyrosine, O4'-phospho-L-tyrosine at 877
  NRGs/EGFLs:p-ERBB4:p-7Y-ERBB2 = any of NRGs/EGFLs:p-ERBB4cyt1:p-7Y-ERBB2, NRGs/EGFLs:p-ERBB4cyt2:p-7Y-ERBB2
  NRGs/EGFLs:p-ERBB4cyt1:p-7Y-ERBB2 = complex of NRGs/EGF-like ligands:p-ERBB4cyt1, p-7Y-ERBB2
  p-7Y-ERBB2: with O4'-phospho-L-tyrosine at 1023, O4'-phospho-L-tyrosine at 1139, O4'-phospho-L-tyrosine at 1196, O4'-phospho-L-tyrosine at 1221, O4'-phospho-L-tyrosine at 1222, O4'-phospho-L-tyrosine at 1248, O4'-phospho-L-tyrosine at 877
  NRGs/EGFLs:p-ERBB4cyt2:p-7Y-ERBB2 = complex of NRGs/EGF-like ligands:p-ERBB4cyt2, p-7Y-ERBB2
  SHC1:Phosphorylated ERBB2 heterodimers = complex of p-ERBB2 heterodimers, SHC1(1-583)
References, PMID: 21376233, 8665853, 8617750, 18721752
Follows, from another pathway: Trans-autophosphorylation of p-Y877-ERBB2 heterodimers; Trans-autophosphorylation of ERBB2 heterodimers
Next: step 2

2. SHC1 phosphorylation by ERBB2 heterodimers
Inputs: SHC1:Phosphorylated ERBB2 heterodimers [plasma membrane] + 2 ATP [cytosol]
Outputs: p-Y349,350-SHC1:Phosphorylated ERBB2 heterodimers [plasma membrane] + 2 ADP [cytosol]
Catalysed by: SHC1:Phosphorylated ERBB2 heterodimers [plasma membrane], protein tyrosine kinase activity (EC 2.7.10.2)
Once bound to ERBB2 heterodimers, SHC1 is phosphorylated on tyrosine residues by the tyrosine kinase activity of either ERBB2 or its heterodimerization partners EGFR and ERBB4 (Segatto et al. 1993, Soler et al. 1994).
Where:
  p-Y349,350-SHC1:Phosphorylated ERBB2 heterodimers = complex of p-ERBB2 heterodimers, p-Y349,Y350-SHC1
  p-Y349,Y350-SHC1: with O4'-phospho-L-tyrosine at 349, O4'-phospho-L-tyrosine at 350
References, PMID: 8101647, 8036006
Next: step 3

3. Recruitment of GRB2:SOS1 to p-SHC1 in complex with phosphorylated ERBB2 heterodimers
Inputs: p-Y349,350-SHC1:Phosphorylated ERBB2 heterodimers [plasma membrane] + GRB2-1:SOS1 [cytosol]
Outputs: GRB2:SOS1:p-Y349,350-SHC1:Phosphorylated ERBB2 heterodimers [plasma membrane]
Phosphorylated SHC1 bound to phosphorylated ERBB2 dimers recruits GRB2:SOS1 complex (Xie et al. 1995).
Where:
  GRB2-1:SOS1 = complex of GRB2-1, SOS1
  GRB2:SOS1:p-Y349,350-SHC1:Phosphorylated ERBB2 heterodimers = complex of p-Y349,350-SHC1:Phosphorylated ERBB2 heterodimers, GRB2-1:SOS1
References, PMID: 8530511
Next: step 4
Leads on, in another pathway, to: RAS GEFs promote RAS nucleotide exchange

4. RAS guanyl-nucleotide exchange mediated by SOS1 in complex with GRB2 and p-SHC1:Phosphorylated ERBB2 heterodimers
Inputs: p21 RAS:GDP [plasma membrane] + GTP [cytosol]
Outputs: GDP [cytosol] + p21 RAS:GTP [plasma membrane]
Catalysed by: GRB2:SOS1:p-Y349,350-SHC1:Phosphorylated ERBB2 heterodimers [plasma membrane], guanyl-nucleotide exchange factor activity
SOS1, bound to GRB2 in complex with phosphorylated SHC1 and phosphorylated ERBB2 dimers, catalyzes guanyl-nucleotide exchange on RAS (Xie et al. 1995).
Where:
  p21 RAS:GDP = complex of GDP, mature p21 RAS
  mature p21 RAS = any of S-Farn-Me-PalmS KRAS4A, S-Farn-Me PalmS NRAS, S-Farn-Me-2xPalmS HRAS, S-Farn-Me KRAS4B
  S-Farn-Me-PalmS KRAS4A: with S-farnesyl-L-cysteine methyl ester at 186, S-palmitoyl-L-cysteine at 180
  S-Farn-Me PalmS NRAS: with S-farnesyl-L-cysteine methyl ester at 186, S-palmitoyl-L-cysteine at 181
  S-Farn-Me-2xPalmS HRAS: with S-farnesyl-L-cysteine methyl ester at 186, S-palmitoyl-L-cysteine at 181, S-palmitoyl-L-cysteine at 184
  S-Farn-Me KRAS4B: with S-farnesyl-L-cysteine methyl ester at 185
  p21 RAS:GTP = complex of GTP, mature p21 RAS
References, PMID: 8530511

5. Activated PKC phosphorylates SHC1
Inputs: ATP + p-3Y-SHC1-1,p-3Y-SHC1-2
Outputs: ADP + p-S139,3Y-SHC1-1,p-S29,3Y-SHC1-2
Compartment: cytosol
Catalysed by: Activated PRKCA,(PRKCD,PRKCE) [plasma membrane], calcium,diacylglycerol-dependent serine/threonine kinase activity (EC 2.7.11.13)
Activated protein kinase C alpha (PRKCA), as well as delta (PRKCD) and epsilon (PRKCE), can phosphorylate SHC1 splicing isoforms SHC1-1 (p66Shc) and SHC1-2 (p52Shc) on serine residues S139 and S29, respectively (Habib et al. 1994, Faisal et al. 2002).
Where:
  p-3Y-SHC1-1,p-3Y-SHC1-2 = any of p-Y349,Y350,Y427-SHC1-1, p-Y239,Y240,Y317-SHC1-2
  p-Y349,Y350,Y427-SHC1-1: with O4'-phospho-L-tyrosine at 349, O4'-phospho-L-tyrosine at 350, O4'-phospho-L-tyrosine at 427
  p-Y239,Y240,Y317-SHC1-2: with O4'-phospho-L-tyrosine at 239, O4'-phospho-L-tyrosine at 240, O4'-phospho-L-tyrosine at 317
  p-S139,3Y-SHC1-1,p-S29,3Y-SHC1-2 = any of p-S139,3Y-SHC1-1, p-S29,3Y-SHC1-2
  p-S139,3Y-SHC1-1: with O4'-phospho-L-tyrosine at 349, O4'-phospho-L-tyrosine at 350, O4'-phospho-L-tyrosine at 427, O-phospho-L-serine at 139
  p-S29,3Y-SHC1-2: with O4'-phospho-L-tyrosine at 239, O4'-phospho-L-tyrosine at 240, O4'-phospho-L-tyrosine at 317, O-phospho-L-serine at 29
  Activated PRKCA,(PRKCD,PRKCE) = any of activated PKC alpha, DAGs:active p-T507,S645,S664-PRKCD, DAGs:active p-T566,T710,S729-PRKCE
  activated PKC alpha = complex of 3 Ca2+, DAG, pT497,T638,S657-PRKCA, PS
  DAG = 1,2-diacyl-sn-glycerol
  pT497,T638,S657-PRKCA: with O-phospho-L-threonine at 497, O-phospho-L-threonine at 638, O-phospho-L-serine at 657
  PS = 3-sn-phosphatidyl-L-serine
  DAGs:active p-T507,S645,S664-PRKCD = complex of active p-T507,S645,S664-PRKCD, DAGs
  active p-T507,S645,S664-PRKCD: with O-phospho-L-threonine at 507, O-phospho-L-serine at 645, O-phospho-L-serine at 664
  DAGs = diglyceride
  DAGs:active p-T566,T710,S729-PRKCE = complex of p-T566,T710,S729-PRKCE, DAGs
  p-T566,T710,S729-PRKCE: with O-phospho-L-threonine at 566, O-phospho-L-threonine at 710, O-phospho-L-serine at 729
References, PMID: 12052829, 7929214
Next: step 6

6. SHC1 binds PTPN12
Inputs: p-S139,3Y-SHC1-1,p-S29,3Y-SHC1-2 + PTPN12
Outputs: p-S139,3Y-SHC1-1,p-S29,3Y-SHC1-2:PTPN12
Compartment: cytosol
Phosphorylation of SHC1 splicing isoforms SHC1-1 (p66Shc) and SHC1-2 (p52Shc) on serine residues S139 and S29, respectively, by the activated protein kinase C enables SHC1 binding to protein tyrosine phosphatase PTPN12 (PTP-PEST) (Habib et al. 1994, Faisal et al. 2002). The interaction between SHC1 and PTPN12 involves the phosphotyrosine interaction domain (PID) of SHC1 and the NPLH motif of PTPN12. The NPLH motif of PTPN12 resembles the SHC1-binding NPXY motif of receptor tyrosine kinases. It is possible that phosphorylation of PTPN12 on histidine residue of the NPLH sequence, similar to phosphorylation of tyrosine residue in the NPXY motif, precedes SHC1 binding (Medzihradszky et al. 1997, Zheng et al. 2013). Once bound to SHC1, PTPN12 likely dephosphorylates tyrosine residues of SHC1, thus attenuating SHC1-mediated downstream signaling from activated receptor tyrosine kinases (Davidson and Veillette 2001, Faisal et al. 2002, Zheng et al. 2013).
Where:
  p-S139,3Y-SHC1-1,p-S29,3Y-SHC1-2:PTPN12 = complex of p-S139,3Y-SHC1-1,p-S29,3Y-SHC1-2, PTPN12
References, PMID: 9232641, 12052829, 7929214, 11432829, 23846654

Participating genes (22): BTC, EGF, EGFR, ERBB2, ERBB3, ERBB4, EREG, GRB2, HBEGF, HRAS, KRAS, NRAS, NRG1, NRG2, NRG3, NRG4, PRKCA, PRKCD, PRKCE, PTPN12, SHC1, SOS1

Pathway: SHC1 events in ERBB2 signaling
Reactome R-HSA-1250196

Parent pathway: Signaling by ERBB2

All ERBB2 heterodimers, ERBB2:EGFR, ERBB2:ERBB3 and ERBB2:ERBB4, are able to activate RAF/MAP kinase cascade by recruiting SHC1 (Pinkas-Kramarski et al. 1996, Sepp-Lorenzino et al. 1996) to phosphorylated C-tail tyrosine residues in either EGFR (Y1148 and Y1173), ERBB2 (Y1196, Y1221, Y1222 and Y1248), ERBB3 (Y1328) or ERBB4 (Y1188 and Y1242 in JM-A CYT1 isoform, Y1178 and Y1232 in JM-B CYT1 isoform, Y1172 and Y1226 in JM-A CYT2 isoform). SHC1 recruitment is followed by phosphorylation (Segatto et al. 1993, Soler et al. 1994), and the phosphorylated SHC1 recruits GRB2:SOS1 complex (Xie et al. 1995), which leads to SOS1-mediated guanyl-nucleotide exchange on RAS (Xie et al. 1995) and downstream activation of RAF and MAP kinases.